Data on one enzyme class from the literature (BRENDA) (part 4 of 6)
Reaction: ATP + dTMP = ADP + dTDP

Martinez-Botella, G.; Breen, J.N.; Duffy, J.E.; Dumas, J.; Geng, B.; Gowers, I.K.; Green, O.M.; Guler, S.; Hentemann, M.F.; Hernandez-Juan, F.A.; Joseph-McCarthy, D.; Kawatkar, S.; Larsen, N.A.; Lazari, O.; Loch, J.T.; Macritchie, J.A.; McKenzie, A.R.; Newman, J.V.; Olivier, N.B.; Otterson, L.G.; Owens, A.P. Discovery of selective and potent inhibitors of gram-positive bacterial thymidylate kinase (TMK) (2012), J. Med. Chem., 55, 10010-10021.
Organisms: Staphylococcus aureus, Streptococcus pneumoniae
Substrates and products: ATP + dTMP -> ADP + dTDP [Staphylococcus aureus, Streptococcus pneumoniae]
Inhibitors (-): (3-chlorophenoxy)-4-((R)-1-((S)-3-(5-methyl-2,4-dioxo-3,4-dihydropyrimidin-1(2H)-yl)piperidin-1-yl)propyl)benzoic acid [Staphylococcus aureus, Streptococcus pneumoniae]; (3-chlorophenoxy)-4-((S)-1-((S)-3-(5-methyl-2,4-dioxo-3,4-dihydropyrimidin-1(2H)-yl)piperidin-1-yl)propyl)benzoic acid [Staphylococcus aureus, Streptococcus pneumoniae]; (R)-1-(1-(3-(3,4-dichlorophenoxy)benzyl)piperidin-3-yl)-5-methylpyrimidine-2,4(1H,3H)-dione [Staphylococcus aureus, Streptococcus pneumoniae]; (R)-1-(1-(3-(4-chlorophenoxy)benzyl)piperidin-3-yl)-5-methylpyrimidine-2,4(1H,3H)-dione [Staphylococcus aureus, Streptococcus pneumoniae]; (S)-1-(1-(3-(3,4-dichlorophenoxy)benzyl)piperidin-3-yl)-5-methylpyrimidine-2,4(1H,3H)-dione [Staphylococcus aureus, Streptococcus pneumoniae]; (S)-1-(1-(3-(3,5-dichlorophenoxy)benzyl)piperidin-3-yl)-5-methylpyrimidine-2,4(1H,3H)-dione [Staphylococcus aureus, Streptococcus pneumoniae]; (S)-1-(1-(3-(3-bromophenoxy)benzyl)piperidin-3-yl)-5-methylpyrimidine-2,4(1H,3H)-dione [Staphylococcus aureus, Streptococcus pneumoniae]; (S)-1-(1-(3-(3-chloro-4-methylphenoxy)benzyl)piperidin-3-yl)-5-methylpyrimidine-2,4(1H,3H)-dione [Staphylococcus aureus, Streptococcus pneumoniae]; (S)-1-(1-(3-(3-chloro-5-fluorophenoxy)benzyl)piperidin-3-yl)-5-methylpyrimidine-2,4(1H,3H)-dione [Staphylococcus aureus, Streptococcus pneumoniae]; (S)-1-(1-(3-(3-chlorophenoxy)benzyl)piperidin-3-yl)-5-methylpyrimidine-2,4(1H,3H)-dione [Staphylococcus aureus, Streptococcus pneumoniae]; (S)-1-(1-(3-(3-fluorophenoxy)benzyl)piperidin-3-yl)-5-methylpyrimidine-2,4(1H,3H)-dione [Staphylococcus aureus, Streptococcus pneumoniae]; (S)-1-(1-(3-(4-chlorophenoxy)benzyl)piperidin-3-yl)-5-methylpyrimidine-2,4(1H,3H)-dione [Staphylococcus aureus, Streptococcus pneumoniae]; (S)-2-(3-bromophenoxy)-4-((3-(5-methyl-2,4-dioxo-3,4-dihydropyrimidin-1(2H)-yl)piperidin-1-yl)methyl)benzoic acid [Staphylococcus aureus, Streptococcus pneumoniae]; (S)-2-(3-fluorophenoxy)-4-((3-(5-methyl-2,4-dioxo-3,4-dihydropyrimidin-1(2H)-yl)piperidin-1-yl)methyl)benzoic acid [Staphylococcus aureus, Streptococcus pneumoniae]; (S)-4-((3-(5-methyl-2,4-dioxo-3,4-dihydropyrimidin-1(2H)-yl)-piperidin-1-yl)methyl)-2-(m-tolyloxy)benzoic acid [Staphylococcus aureus, Streptococcus pneumoniae]; (S)-5-methyl-1-(1-(3-(m-tolyloxy)benzyl)piperidin-3-yl)-pyrimidine-2,4(1H,3H)-dione [Staphylococcus aureus, Streptococcus pneumoniae]; 1-(1-(3-(4-chlorophenoxy)benzyl)piperidin-3-yl)-5-methylpyrimidine-2,4(1H,3H)-dione [Staphylococcus aureus, Streptococcus pneumoniae]; 1-(1-(3-(4-methoxyphenoxy)benzyl)piperidin-3-yl)-5-methylpyrimidine-2,4(1H,3H)-dione [Staphylococcus aureus, Streptococcus pneumoniae]; 2-(3-bromophenoxy)-4-((R)-1-((S)-3-(5-methyl-2,4-dioxo-3,4-dihydropyrimidin-1(2H)-yl)piperidin-1-yl)hexyl)benzoic acid [Staphylococcus aureus, Streptococcus pneumoniae]; 2-(3-bromophenoxy)-4-((R)-3-ethyl-3-methyl-1-((S)-3-(5-methyl-2,4-dioxo-3,4-dihydropyrimidin-1(2H)-yl)piperidin-1-yl)pentyl)benzoic acid [Staphylococcus aureus, Streptococcus pneumoniae]; 2-(3-bromophenoxy)-4-((S)-3,3-dimethyl-1-((S)-3-(5-methyl-2,4-dioxo-3,4-dihydropyrimidin-1(2H)-yl)piperidin-1-yl)butyl)benzoic acid [Staphylococcus aureus, Streptococcus pneumoniae]; 2-(3-bromophenoxy)-4-(R)-(2-(1-adamantane)-1-((S)-3-(5-methyl-2,4-dioxo-3,4-dihydropyrimidin-1(2H)-yl)piperidin-1-yl)ethyl)benzoic acid [Staphylococcus aureus, Streptococcus pneumoniae]; 2-(3-chlorophenoxy)-4-((R)-1-((S)-3-(5-methyl-2,4-dioxo-3,4-dihydropyrimidin-1(2H)-yl)piperidin-1-yl)-2-(tetrahydro-2H-pyran-4-yl)ethyl)benzoic acid [Staphylococcus aureus, Streptococcus pneumoniae]; 2-(3-chlorophenoxy)-4-((R)-1-((S)-3-(5-methyl-2,4-dioxo-3,4-dihydropyrimidin-1(2H)-yl)piperidin-1-yl)ethyl)benzoic acid [Staphylococcus aureus, Streptococcus pneumoniae]; 2-(3-chlorophenoxy)-4-((R)-1-((S)-3-(5-methyl-2,4-dioxo-3,4-dihydropyrimidin-1-(2H)-yl)piperidin-1-yl)butyl)benzoic acid [Staphylococcus aureus, Streptococcus pneumoniae]; 2-(3-chlorophenoxy)-4-((R)-2-cyclohexyl-1-((S)-3-(5-methyl-2,4-dioxo-3,4-dihydropyrimidin-1(2H)-yl)piperidin-1-yl)ethyl)benzoic acid [Staphylococcus aureus, Streptococcus pneumoniae]
Inhibitors (-): 2-(3-chlorophenoxy)-4-((R)-3,3-dimethyl-1-((S)-3-(5-methyl-2,4-dioxo-3,4-dihydropyrimidin-1(2H)-yl)piperidin-1-yl)hexyl)benzoic acid [Staphylococcus aureus, Streptococcus pneumoniae]; 2-(3-chlorophenoxy)-4-((R)-3,3-dimethyl-1-((S)-3-(5-methyl-2,4-dioxo-3,4-dihydropyrimidin-1(2H)-yl)piperidin-1-yl)pentyl)benzoic acid [Staphylococcus aureus, Streptococcus pneumoniae]; 2-(3-chlorophenoxy)-4-((R)-3-ethyl-1-((S)-3-(5-methyl-2,4-dioxo-3,4-dihydropyrimidin-1(2H)-yl)piperidin-1-yl)pentyl)benzoic acid [Staphylococcus aureus, Streptococcus pneumoniae]; 2-(3-chlorophenoxy)-4-((R)-3-methyl-1-((S)-3-(5-methyl-2,4-dioxo-3,4-dihydropyrimidin-1(2H)-yl)piperidin-1-yl)butyl)benzoic acid [Staphylococcus aureus, Streptococcus pneumoniae]; 2-(3-chlorophenoxy)-4-((S)-1-((S)-3-(5-methyl-2,4-dioxo-3,4-dihydropyrimidin-1(2H)-yl)piperidin-1-yl)butyl)benzoic acid [Staphylococcus aureus, Streptococcus pneumoniae]; 2-(3-chlorophenoxy)-4-((S)-1-((S)-3-(5-methyl-2,4-dioxo-3,4-dihydropyrimidin-1(2H)-yl)piperidin-1-yl)ethyl)benzoic acid [Staphylococcus aureus, Streptococcus pneumoniae]; 2-(3-chlorophenoxy)-4-((S)-3-methyl-1-((S)-3-(5-methyl-2,4-dioxo-3,4-dihydropyrimidin-1(2H)-yl)piperidin-1-yl)butyl)benzoic acid [Staphylococcus aureus, Streptococcus pneumoniae]; 4-((3-(5-methyl-2,4-dioxo-3,4-dihydropyrimidin-1(2H)-yl)-piperidin-1-yl)methyl)-2-(3-(trifluoromethyl)phenoxy)benzoic acid [Staphylococcus aureus, Streptococcus pneumoniae]; 5-methyl-1-(1-(3-(3-(trifluoromethyl)phenoxy)benzyl)piperidin-3-yl)pyrimidine-2,4(1H,3H)-dione [Staphylococcus aureus, Streptococcus pneumoniae]; 5-methyl-1-[1-(3-phenoxybenzyl)piperidin-3-yl]pyrimidine-2,4(1H,3H)-dione [Staphylococcus aureus, Streptococcus pneumoniae]; 5-methyl-1-[1-[3-(4-methylphenoxy)benzyl]piperidin-3-yl]-pyrimidine-2,4(1H,3H)-dione [Staphylococcus aureus, Streptococcus pneumoniae]; TK-666 (i.e. 2-(3-bromophenoxy)-4-((R)-3,3-dimethyl-1-((S)-(5-methyl-2,4-dioxo-3,4-dihydropyrimidin-1-(2H)-yl)piperidin-1-yl)butyl)benzoic acid) [Staphylococcus aureus, Streptococcus pneumoniae]
IC50: 0.0000001 mM for 2-(3-chlorophenoxy)-4-((R)-3-ethyl-1-((S)-3-(5-methyl-2,4-dioxo-3,4-dihydropyrimidin-1(2H)-yl)piperidin-1-yl)pentyl)benzoic acid (pH and temperature not specified in the publication) [Streptococcus pneumoniae]; 0.0000001 mM for 2-(3-bromophenoxy)-4-(R)-(2-(1-adamantane)-1-((S)-3-(5-methyl-2,4-dioxo-3,4-dihydropyrimidin-1(2H)-yl)piperidin-1-yl)ethyl)benzoic acid (pH and temperature not specified in the publication) [Streptococcus pneumoniae]; 0.0000001 mM for 2-(3-bromophenoxy)-4-((R)-1-((S)-3-(5-methyl-2,4-dioxo-3,4-dihydropyrimidin-1(2H)-yl)piperidin-1-yl)hexyl)benzoic acid (IC50 below 0.1 nM, pH and temperature not specified in the publication) [Streptococcus pneumoniae]; 0.0000001 mM for 2-(3-chlorophenoxy)-4-((R)-2-cyclohexyl-1-((S)-3-(5-methyl-2,4-dioxo-3,4-dihydropyrimidin-1(2H)-yl)piperidin-1-yl)ethyl)benzoic acid (IC50 below 0.1 nM, pH and temperature not specified in the publication) [Streptococcus pneumoniae]; 0.0000001 mM for 2-(3-chlorophenoxy)-4-((R)-1-((S)-3-(5-methyl-2,4-dioxo-3,4-dihydropyrimidin-1(2H)-yl)piperidin-1-yl)-2-(tetrahydro-2H-pyran-4-yl)ethyl)benzoic acid (IC50 below 0.1 nM, pH and temperature not specified in the publication) [Streptococcus pneumoniae]; 0.0000002 mM for TK-666 (pH and temperature not specified in the publication) [Streptococcus pneumoniae]; 0.0000002 mM for 2-(3-chlorophenoxy)-4-((S)-3-methyl-1-((S)-3-(5-methyl-2,4-dioxo-3,4-dihydropyrimidin-1(2H)-yl)piperidin-1-yl)butyl)benzoic acid (pH and temperature not specified in the publication) [Streptococcus pneumoniae]; 0.0000002 mM for 2-(3-chlorophenoxy)-4-((S)-1-((S)-3-(5-methyl-2,4-dioxo-3,4-dihydropyrimidin-1(2H)-yl)piperidin-1-yl)butyl)benzoic acid (IC50 below 0.2 nM, pH and temperature not specified in the publication) [Streptococcus pneumoniae]; 0.0000003 mM for (3-chlorophenoxy)-4-((S)-1-((S)-3-(5-methyl-2,4-dioxo-3,4-dihydropyrimidin-1(2H)-yl)piperidin-1-yl)propyl)benzoic acid (pH and temperature not specified in the publication) [Streptococcus pneumoniae]; 0.0000003 mM for 2-(3-chlorophenoxy)-4-((R)-3,3-dimethyl-1-((S)-3-(5-methyl-2,4-dioxo-3,4-dihydropyrimidin-1(2H)-yl)piperidin-1-yl)pentyl)benzoic acid (pH and temperature not specified in the publication) [Streptococcus pneumoniae]; 0.0000003 mM for 2-(3-bromophenoxy)-4-((R)-3-ethyl-3-methyl-1-((S)-3-(5-methyl-2,4-dioxo-3,4-dihydropyrimidin-1(2H)-yl)piperidin-1-yl)pentyl)benzoic acid (pH and temperature not specified in the publication) [Streptococcus pneumoniae]; 0.0000003 mM for 2-(3-chlorophenoxy)-4-((R)-3,3-dimethyl-1-((S)-3-(5-methyl-2,4-dioxo-3,4-dihydropyrimidin-1(2H)-yl)piperidin-1-yl)hexyl)benzoic acid (pH and temperature not specified in the publication) [Streptococcus pneumoniae]; 0.0000003 mM for 4-((3-(5-methyl-2,4-dioxo-3,4-dihydropyrimidin-1(2H)-yl)-piperidin-1-yl)methyl)-2-(3-(trifluoromethyl)phenoxy)benzoic acid (pH and temperature not specified in the publication) [Streptococcus pneumoniae]; 0.0000005 mM for 2-(3-bromophenoxy)-4-((R)-1-((S)-3-(5-methyl-2,4-dioxo-3,4-dihydropyrimidin-1(2H)-yl)piperidin-1-yl)hexyl)benzoic acid (pH and temperature not specified in the publication) [Staphylococcus aureus]; 0.0000006 mM for 2-(3-chlorophenoxy)-4-((S)-1-((S)-3-(5-methyl-2,4-dioxo-3,4-dihydropyrimidin-1(2H)-yl)piperidin-1-yl)ethyl)benzoic acid (pH and temperature not specified in the publication) [Streptococcus pneumoniae]; 0.0000006 mM for 2-(3-chlorophenoxy)-4-((R)-1-((S)-3-(5-methyl-2,4-dioxo-3,4-dihydropyrimidin-1-(2H)-yl)piperidin-1-yl)butyl)benzoic acid (pH and temperature not specified in the publication) [Streptococcus pneumoniae]; 0.0000006 mM for 2-(3-chlorophenoxy)-4-((R)-3-methyl-1-((S)-3-(5-methyl-2,4-dioxo-3,4-dihydropyrimidin-1(2H)-yl)piperidin-1-yl)butyl)benzoic acid (pH and temperature not specified in the publication) [Streptococcus pneumoniae]; 0.0000006 mM for 2-(3-bromophenoxy)-4-((S)-3,3-dimethyl-1-((S)-3-(5-methyl-2,4-dioxo-3,4-dihydropyrimidin-1(2H)-yl)piperidin-1-yl)butyl)benzoic acid (pH and temperature not specified in the publication) [Streptococcus pneumoniae]
IC50: 0.0000007 mM for 2-(3-chlorophenoxy)-4-((R)-3,3-dimethyl-1-((S)-3-(5-methyl-2,4-dioxo-3,4-dihydropyrimidin-1(2H)-yl)piperidin-1-yl)hexyl)benzoic acid (pH and temperature not specified in the publication) [Staphylococcus aureus]; 0.0000007 mM for 2-(3-chlorophenoxy)-4-((R)-2-cyclohexyl-1-((S)-3-(5-methyl-2,4-dioxo-3,4-dihydropyrimidin-1(2H)-yl)piperidin-1-yl)ethyl)benzoic acid (pH and temperature not specified in the publication) [Staphylococcus aureus]; 0.0000008 mM for TK-666 (pH and temperature not specified in the publication) [Staphylococcus aureus]; 0.000001 mM for 2-(3-chlorophenoxy)-4-((R)-1-((S)-3-(5-methyl-2,4-dioxo-3,4-dihydropyrimidin-1(2H)-yl)piperidin-1-yl)ethyl)benzoic acid (pH and temperature not specified in the publication) [Streptococcus pneumoniae]; 0.000001 mM for 2-(3-chlorophenoxy)-4-((R)-3,3-dimethyl-1-((S)-3-(5-methyl-2,4-dioxo-3,4-dihydropyrimidin-1(2H)-yl)piperidin-1-yl)pentyl)benzoic acid (pH and temperature not specified in the publication) [Staphylococcus aureus]; 0.0000011 mM for 2-(3-bromophenoxy)-4-(R)-(2-(1-adamantane)-1-((S)-3-(5-methyl-2,4-dioxo-3,4-dihydropyrimidin-1(2H)-yl)piperidin-1-yl)ethyl)benzoic acid (pH and temperature not specified in the publication) [Staphylococcus aureus]; 0.0000012 mM for 2-(3-chlorophenoxy)-4-((R)-3-methyl-1-((S)-3-(5-methyl-2,4-dioxo-3,4-dihydropyrimidin-1(2H)-yl)piperidin-1-yl)butyl)benzoic acid (pH and temperature not specified in the publication) [Staphylococcus aureus]; 0.0000013 mM for 2-(3-bromophenoxy)-4-((R)-3-ethyl-3-methyl-1-((S)-3-(5-methyl-2,4-dioxo-3,4-dihydropyrimidin-1(2H)-yl)piperidin-1-yl)pentyl)benzoic acid (pH and temperature not specified in the publication) [Staphylococcus aureus]; 0.0000016 mM for 2-(3-chlorophenoxy)-4-((R)-1-((S)-3-(5-methyl-2,4-dioxo-3,4-dihydropyrimidin-1(2H)-yl)piperidin-1-yl)-2-(tetrahydro-2H-pyran-4-yl)ethyl)benzoic acid (pH and temperature not specified in the publication) [Staphylococcus aureus]; 0.0000025 mM for 2-(3-chlorophenoxy)-4-((R)-1-((S)-3-(5-methyl-2,4-dioxo-3,4-dihydropyrimidin-1(2H)-yl)piperidin-1-yl)ethyl)benzoic acid (pH and temperature not specified in the publication) [Staphylococcus aureus]; 0.0000028 mM for 2-(3-bromophenoxy)-4-((S)-3,3-dimethyl-1-((S)-3-(5-methyl-2,4-dioxo-3,4-dihydropyrimidin-1(2H)-yl)piperidin-1-yl)butyl)benzoic acid (pH and temperature not specified in the publication) [Staphylococcus aureus]; 0.000003 mM for (3-chlorophenoxy)-4-((R)-1-((S)-3-(5-methyl-2,4-dioxo-3,4-dihydropyrimidin-1(2H)-yl)piperidin-1-yl)propyl)benzoic acid (pH and temperature not specified in the publication) [Streptococcus pneumoniae]; 0.000003 mM for 2-(3-chlorophenoxy)-4-((R)-3-ethyl-1-((S)-3-(5-methyl-2,4-dioxo-3,4-dihydropyrimidin-1(2H)-yl)piperidin-1-yl)pentyl)benzoic acid (IC50 below 3 nM, pH and temperature not specified in the publication) [Staphylococcus aureus]; 0.0000083 mM for 2-(3-chlorophenoxy)-4-((R)-1-((S)-3-(5-methyl-2,4-dioxo-3,4-dihydropyrimidin-1-(2H)-yl)piperidin-1-yl)butyl)benzoic acid (pH and temperature not specified in the publication) [Staphylococcus aureus]; 0.00001 mM for (S)-4-((3-(5-methyl-2,4-dioxo-3,4-dihydropyrimidin-1(2H)-yl)-piperidin-1-yl)methyl)-2-(m-tolyloxy)benzoic acid (pH and temperature not specified in the publication) [Streptococcus pneumoniae]; 0.0000135 mM for 2-(3-chlorophenoxy)-4-((S)-3-methyl-1-((S)-3-(5-methyl-2,4-dioxo-3,4-dihydropyrimidin-1(2H)-yl)piperidin-1-yl)butyl)benzoic acid (pH and temperature not specified in the publication) [Staphylococcus aureus]; 0.0000137 mM for (3-chlorophenoxy)-4-((R)-1-((S)-3-(5-methyl-2,4-dioxo-3,4-dihydropyrimidin-1(2H)-yl)piperidin-1-yl)propyl)benzoic acid (pH and temperature not specified in the publication) [Staphylococcus aureus]; 0.000018 mM for 2-(3-chlorophenoxy)-4-((S)-1-((S)-3-(5-methyl-2,4-dioxo-3,4-dihydropyrimidin-1(2H)-yl)piperidin-1-yl)butyl)benzoic acid (pH and temperature not specified in the publication) [Staphylococcus aureus]; 0.0000183 mM for (3-chlorophenoxy)-4-((S)-1-((S)-3-(5-methyl-2,4-dioxo-3,4-dihydropyrimidin-1(2H)-yl)piperidin-1-yl)propyl)benzoic acid (pH and temperature not specified in the publication) [Staphylococcus aureus]
IC50: 0.000028 mM for (S)-2-(3-bromophenoxy)-4-((3-(5-methyl-2,4-dioxo-3,4-dihydropyrimidin-1(2H)-yl)piperidin-1-yl)methyl)benzoic acid (pH and temperature not specified in the publication) [Streptococcus pneumoniae]; 0.0000293 mM for 2-(3-chlorophenoxy)-4-((S)-1-((S)-3-(5-methyl-2,4-dioxo-3,4-dihydropyrimidin-1(2H)-yl)piperidin-1-yl)ethyl)benzoic acid (pH and temperature not specified in the publication) [Staphylococcus aureus]; 0.0001 mM for (S)-1-(1-(3-(3-bromophenoxy)benzyl)piperidin-3-yl)-5-methylpyrimidine-2,4(1H,3H)-dione (pH and temperature not specified in the publication) [Streptococcus pneumoniae]; 0.0001 mM for (S)-1-(1-(3-(3-chloro-5-fluorophenoxy)benzyl)piperidin-3-yl)-5-methylpyrimidine-2,4(1H,3H)-dione (pH and temperature not specified in the publication) [Streptococcus pneumoniae]; 0.00015 mM for (S)-1-(1-(3-(3-chlorophenoxy)benzyl)piperidin-3-yl)-5-methylpyrimidine-2,4(1H,3H)-dione (pH and temperature not specified in the publication) [Streptococcus pneumoniae]; 0.0003 mM for (S)-5-methyl-1-(1-(3-(m-tolyloxy)benzyl)piperidin-3-yl)-pyrimidine-2,4(1H,3H)-dione (pH and temperature not specified in the publication) [Streptococcus pneumoniae]; 0.0004 mM for (S)-1-(1-(3-(3-fluorophenoxy)benzyl)piperidin-3-yl)-5-methylpyrimidine-2,4(1H,3H)-dione (pH and temperature not specified in the publication) [Streptococcus pneumoniae]; 0.0004 mM for (S)-1-(1-(3-(3,5-dichlorophenoxy)benzyl)piperidin-3-yl)-5-methylpyrimidine-2,4(1H,3H)-dione (pH and temperature not specified in the publication) [Streptococcus pneumoniae]; 0.0004 mM for (S)-1-(1-(3-(4-chlorophenoxy)benzyl)piperidin-3-yl)-5-methylpyrimidine-2,4(1H,3H)-dione (pH and temperature not specified in the publication) [Streptococcus pneumoniae]; 0.0004 mM for (S)-1-(1-(3-(3,4-dichlorophenoxy)benzyl)piperidin-3-yl)-5-methylpyrimidine-2,4(1H,3H)-dione (pH and temperature not specified in the publication) [Streptococcus pneumoniae]; 0.0006 mM for (S)-1-(1-(3-(3-bromophenoxy)benzyl)piperidin-3-yl)-5-methylpyrimidine-2,4(1H,3H)-dione (pH and temperature not specified in the publication) [Staphylococcus aureus]; 0.001 mM for (S)-1-(1-(3-(3-chloro-4-methylphenoxy)benzyl)piperidin-3-yl)-5-methylpyrimidine-2,4(1H,3H)-dione (pH and temperature not specified in the publication) [Streptococcus pneumoniae]; 0.0012 mM for (S)-1-(1-(3-(3-chlorophenoxy)benzyl)piperidin-3-yl)-5-methylpyrimidine-2,4(1H,3H)-dione (pH and temperature not specified in the publication) [Staphylococcus aureus]; 0.0013 mM for 1-(1-(3-(4-chlorophenoxy)benzyl)piperidin-3-yl)-5-methylpyrimidine-2,4(1H,3H)-dione (pH and temperature not specified in the publication) [Streptococcus pneumoniae]; 0.0015 mM for (S)-1-(1-(3-(3,5-dichlorophenoxy)benzyl)piperidin-3-yl)-5-methylpyrimidine-2,4(1H,3H)-dione (pH and temperature not specified in the publication) [Staphylococcus aureus]; 0.0019 mM for (S)-1-(1-(3-(3-chloro-4-methylphenoxy)benzyl)piperidin-3-yl)-5-methylpyrimidine-2,4(1H,3H)-dione (pH and temperature not specified in the publication) [Staphylococcus aureus]; 0.0021 mM for (S)-1-(1-(3-(3-chloro-5-fluorophenoxy)benzyl)piperidin-3-yl)-5-methylpyrimidine-2,4(1H,3H)-dione (pH and temperature not specified in the publication) [Staphylococcus aureus]; 0.0026 mM for (S)-1-(1-(3-(3,4-dichlorophenoxy)benzyl)piperidin-3-yl)-5-methylpyrimidine-2,4(1H,3H)-dione (pH and temperature not specified in the publication) [Staphylococcus aureus]; 0.0027 mM for (S)-5-methyl-1-(1-(3-(m-tolyloxy)benzyl)piperidin-3-yl)-pyrimidine-2,4(1H,3H)-dione (pH and temperature not specified in the publication) [Staphylococcus aureus]; 0.0029 mM for 5-methyl-1-[1-(3-phenoxybenzyl)piperidin-3-yl]pyrimidine-2,4(1H,3H)-dione (pH and temperature not specified in the publication) [Streptococcus pneumoniae]; 0.0032 mM for (S)-1-(1-(3-(3-fluorophenoxy)benzyl)piperidin-3-yl)-5-methylpyrimidine-2,4(1H,3H)-dione (pH and temperature not specified in the publication) [Staphylococcus aureus]; 0.0034 mM for 5-methyl-1-[1-(3-phenoxybenzyl)piperidin-3-yl]pyrimidine-2,4(1H,3H)-dione (pH and temperature not specified in the publication) [Streptococcus pneumoniae]
IC50: 0.0051 mM for (R)-1-(1-(3-(4-chlorophenoxy)benzyl)piperidin-3-yl)-5-methylpyrimidine-2,4(1H,3H)-dione (pH and temperature not specified in the publication) [Streptococcus pneumoniae]; 0.006 mM for 5-methyl-1-[1-[3-(4-methylphenoxy)benzyl]piperidin-3-yl]-pyrimidine-2,4(1H,3H)-dione (pH and temperature not specified in the publication) [Streptococcus pneumoniae]; 0.0085 mM for (S)-1-(1-(3-(4-chlorophenoxy)benzyl)piperidin-3-yl)-5-methylpyrimidine-2,4(1H,3H)-dione (pH and temperature not specified in the publication) [Staphylococcus aureus]; 0.009 mM for 1-(1-(3-(4-methoxyphenoxy)benzyl)piperidin-3-yl)-5-methylpyrimidine-2,4(1H,3H)-dione (pH and temperature not specified in the publication) [Streptococcus pneumoniae]; 0.015 mM for 5-methyl-1-(1-(3-(3-(trifluoromethyl)phenoxy)benzyl)piperidin-3-yl)pyrimidine-2,4(1H,3H)-dione (pH and temperature not specified in the publication) [Streptococcus pneumoniae]; 0.018 mM for (R)-1-(1-(3-(3,4-dichlorophenoxy)benzyl)piperidin-3-yl)-5-methylpyrimidine-2,4(1H,3H)-dione (pH and temperature not specified in the publication) [Streptococcus pneumoniae]; 0.024 mM for 5-methyl-1-(1-(3-(3-(trifluoromethyl)phenoxy)benzyl)piperidin-3-yl)pyrimidine-2,4(1H,3H)-dione (pH and temperature not specified in the publication) [Staphylococcus aureus]; 0.035 mM for 1-(1-(3-(4-chlorophenoxy)benzyl)piperidin-3-yl)-5-methylpyrimidine-2,4(1H,3H)-dione (pH and temperature not specified in the publication) [Staphylococcus aureus]; 0.059 mM for 5-methyl-1-[1-[3-(4-methylphenoxy)benzyl]piperidin-3-yl]-pyrimidine-2,4(1H,3H)-dione (pH and temperature not specified in the publication) [Staphylococcus aureus]; 0.124 mM for 5-methyl-1-[1-(3-phenoxybenzyl)piperidin-3-yl]pyrimidine-2,4(1H,3H)-dione (pH and temperature not specified in the publication) [Staphylococcus aureus]; 0.143 mM for 1-(1-(3-(4-methoxyphenoxy)benzyl)piperidin-3-yl)-5-methylpyrimidine-2,4(1H,3H)-dione (pH and temperature not specified in the publication) [Staphylococcus aureus]; 0.156 mM for 5-methyl-1-[1-(3-phenoxybenzyl)piperidin-3-yl]pyrimidine-2,4(1H,3H)-dione (pH and temperature not specified in the publication) [Staphylococcus aureus]; 0.2 mM for (R)-1-(1-(3-(4-chlorophenoxy)benzyl)piperidin-3-yl)-5-methylpyrimidine-2,4(1H,3H)-dione (IC50 above 0.2 mM, pH and temperature not specified in the publication) [Staphylococcus aureus]; 0.2 mM for (R)-1-(1-(3-(3,4-dichlorophenoxy)benzyl)piperidin-3-yl)-5-methylpyrimidine-2,4(1H,3H)-dione (IC50 above 0.2 mM, pH and temperature not specified in the publication) [Staphylococcus aureus]

Choi, J.Y.; Plummer, M.S.; Starr, J.; Desbonnet, C.R.; Soutter, H.; Chang, J.; Miller, J.R.; Dillman, K.; Miller, A.A.; Roush, W.R. Structure guided development of novel thymidine mimetics targeting Pseudomonas aeruginosa thymidylate kinase: from hit to lead generation (2012), J. Med. Chem., 55, 852-870.
Organisms: Pseudomonas aeruginosa
Substrates and products: ATP + dTMP -> ADP + dTDP
Inhibitors (-): 1-(3,4-dichlorophenyl)-3-[[(2R,3R,5S)-3-hydroxy-5-(5-methyl-2,4-dioxo-3,4-dihydropyrimidin-1(2H)-yl)tetrahydrofuran-2-yl]methyl]thiourea; 1-methyl-6-(pyridin-3-yl)-1H-imidazo[4,5-b]pyridin-2(3H)-one; 1-methyl-6-(pyridin-4-yl)-1H-imidazo[4,5-b]pyridin-2(3H)-one; 1-methyl-6-(pyrimidin-5-yl)-1H-imidazo[4,5-b]pyridin-2(3H)-one; 1-methyl-6-phenyl-1H-imidazo[4,5-b]pyridin-2(3H)-one; 1-[(4aR,5S,7R,7aS)-5-(hydroxymethyl)-2-thioxohexahydro-2H-furo[3,4-e][1,3]oxazin-7-yl]-5-methylpyrimidine-2,4(1H,3H)-dione; 2-(3-(1-methyl-2-oxo-2,3-dihydro-1H-imidazo[4,5-b]pyridin-6-yl)-benzamido)acetic acid; 2-(3-(1-methyl-2-oxo-2,3-dihydro-1H-imidazo[4,5-b]pyridin-6-yl)-benzamido)ethanesulfonic acid; 2-(3-(1-methyl-2-oxo-2,3-dihydro-1H-imidazo[4,5-b]pyridin-6-yl)-benzamido)propanoic acid; 2-(3-(3-(1-methyl-2-oxo-2,3-dihydro-1H-imidazo[4,5-b]pyridin-6-yl)benzamido)propyl)benzoic acid; 2-benzyl-3-(3-(1-methyl-2-oxo-2,3-dihydro-1H-imidazo[4,5-b]-pyridin-6-yl)benzamido)propanoic acid; 2-{[3-(1-methyl-2-oxo-2,3-dihydro-1H-imidazo[4,5-b]pyridin-6-yl)benzoyl]amino}-4-phenylbutanoic acid; 3'-azido-3'-deoxy-thymidine-5'-monophosphate; 3-(1-methyl-2-oxo-2,3-dihydro-1H-imidazo[4,5-b]pyridin-6-yl)-benzamide; 3-(1-methyl-2-oxo-2,3-dihydro-1H-imidazo[4,5-b]pyridin-6-yl)-benzenesulfonamide; 3-(1-methyl-2-oxo-2,3-dihydro-1H-imidazo[4,5-b]pyridin-6-yl)-benzonitrile; 3-(1-methyl-2-oxo-2,3-dihydro-1H-imidazo[4,5-b]pyridin-6-yl)-N-(2-(pyridin-4-yl)ethyl)benzamide; 3-(1-methyl-2-oxo-2,3-dihydro-1H-imidazo[4,5-b]pyridin-6-yl)-N-(3-(4-(trifluoromethyl)phenyl)propyl)benzamide; 3-(1-methyl-2-oxo-2,3-dihydro-1H-imidazo[4,5-b]pyridin-6-yl)-N-(3-(pyridin-3-yl)propyl)benzamide; 3-(1-methyl-2-oxo-2,3-dihydro-1H-imidazo[4,5-b]pyridin-6-yl)-N-(3-morpholinopropyl)benzamide; 3-(1-methyl-2-oxo-2,3-dihydro-1H-imidazo[4,5-b]pyridin-6-yl)-N-(3-phenylpropyl)benzamide; 3-(1-methyl-2-oxo-2,3-dihydro-1H-imidazo[4,5-b]pyridin-6-yl)-N-(pyridin-2-ylmethyl)benzamide; 3-(1-methyl-2-oxo-2,3-dihydro-1H-imidazo[4,5-b]pyridin-6-yl)-N-phenethylbenzamide; 3-(3-(1-methyl-2-oxo-2,3-dihydro-1H-imidazo[4,5-b]pyridin-6-yl)-benzamido)propanoic acid; 3-(3-(3-(1-methyl-2-oxo-2,3-dihydro-1H-imidazo[4,5-b]pyridin-6-yl)benzamido)propyl)benzoic acid; 4-(1-methyl -2-oxo-2,3-dihydro-1H-imidazo[4,5-b]pyridin-6-yl)-benzamide; 4-(3-(3-(1-methyl-2-oxo-2,3-dihydro-1H-imidazo[4,5-b]pyridin-6-yl)benzamido)propyl)benzoic acid; 6-(3-(aminomethyl)phenyl)-1-methyl-1H-imidazo[4,5-b]pyridin-2(3H)-one; 6-(3-(hydroxymethyl)phenyl)-1-methyl-1H-imidazo[4,5-b]-pyridin-2(3H)-one; 6-(3-acetylphenyl)-1-methyl-1H-imidazo[4,5-b]pyridin-2(3H)-one; 6-(3-aminophenyl)-1-methyl-1H-imidazo[4,5-b]pyridin-2(3H)-one; 6-(3-fluorophenyl)-1-methyl-1H-imidazo[4,5-b]pyridin-2(3H)-one; 6-(3-hydroxyphenyl)-1-methyl-1H-imidazo[4,5-b]pyridin-2(3H)-one; 6-(4-(aminomethyl)phenyl)-1-methyl-1H-imidazo[4,5-b]pyridin-2(3H)-one; 6-(4-hydroxyphenyl)-1-methyl-1H-imidazo[4,5-b]pyridin-2(3H)-one; deoxy-fluorothymidine; dTMP; methyl 2-(3-(3-(1-methyl-2-oxo-2,3-dihydro-1H-imidazo[4,5-b]-pyridin-6-yl)benzamido)propyl)benzoate; N,N-dimethyl-3-(1-methyl-2-oxo-2,3-dihydro-1H-imidazo[4,5-b]-pyridin-6-yl)benzamide; N-((1H-benzo[d]imidazol-2-yl)methyl)-3-(1-methyl-2-oxo-2,3-dihydro-1H-imidazo[4,5-b]pyridin-6-yl)benzamide; N-(2-(1H-benzo[d]imidazol-2-yl)ethyl)-3-(1-methyl-2-oxo-2,3-dihydro-1H-imidazo[4,5-b]pyridin-6-yl)benzamide; N-(2-(1H-imidazol-5-yl)ethyl)-3-(1-methyl-2-oxo-2,3-dihydro-1H-imidazo[4,5-b]pyridin-6-yl)benzamide; N-(2-amino-2-oxoethyl)-3-(1-methyl-2-oxo-2,3-dihydro-1H-imidazo[4,5-b]pyridin-6-yl)benzamide; N-(2-aminoethyl)-3-(1-methyl-2-oxo-2,3-dihydro-1H-imidazo-[4,5-b]pyridin-6-yl)benzamide; N-(2-hydroxyethyl)-3-(1-methyl-2-oxo-2,3-dihydro-1H-imidazo-[4,5-b]pyridin-6-yl)benzamide; N-(3-(1-methyl-2-oxo-2,3-dihydro-1H-imidazo[4,5-b]pyridin-6-yl)phenyl)acetamide; N-(3-(1H-imidazol-4-yl)propyl)-3-(1-methyl-2-oxo-2,3-dihydro-1H-imidazo[4,5-b]pyridin-6-yl)benzamide; N-(3-(1H-indol-3-yl)propyl)-3-(1-methyl-2-oxo-2,3-dihydro-1H-imidazo[4,5-b]pyridin-6-yl)benzamide
Inhibitors (-): N-(3-(3-(aminomethyl)phenyl)propyl)-3-(1-methyl-2-oxo-2,3-dihydro-1H-imidazo[4,5-b]pyridin-6-yl)benzamide; N-(3-(4-(aminomethyl)phenyl)propyl)-3-(1-methyl-2-oxo-2,3-dihydro-1H-imidazo[4,5-b]pyridin-6-yl)benzamide; N-(3-(4-fluorophenyl)propyl)-3-(1-methyl-2-oxo-2,3-dihydro-1H-imidazo[4,5-b]pyridin-6-yl)benzamide; N-(3-cyclopentylpropyl)-3-(1-methyl-2-oxo-2,3-dihydro-1H-imidazo[4,5-b]pyridin-6-yl)benzamide; N-(cyanomethyl)-3-(1-methyl-2-oxo-2,3-dihydro-1H-imidazo-[4,5-b]pyridin-6-yl)benzamide; N-benzyl-3-(1-methyl-2-oxo-2,3-dihydro-1H-imidazo[4,5-b]-pyridin-6-yl)benzamide; N-methyl-3-(1-methyl-2-oxo-2,3-dihydro-1H-imidazo[4,5-b]-pyridin-6-yl)benzamide; P1-(5'-adenosyl)-P5-(5'-thymidyl)pentaphosphate; thiourea-alpha-TM
IC50: 0.00012 mM for 3-(1-methyl-2-oxo-2,3-dihydro-1H-imidazo[4,5-b]pyridin-6-yl)-N-(3-phenylpropyl)benzamide (in 40 mM HEPES, pH 8.0, 80 mM KCl, and 1.6 mM MgCl2, at 25°C); 0.00012 mM for N-(3-(4-fluorophenyl)propyl)-3-(1-methyl-2-oxo-2,3-dihydro-1H-imidazo[4,5-b]pyridin-6-yl)benzamide (in 40 mM HEPES, pH 8.0, 80 mM KCl, and 1.6 mM MgCl2, at 25°C); 0.00016 mM for 3-(1-methyl-2-oxo-2,3-dihydro-1H-imidazo[4,5-b]pyridin-6-yl)-N-(3-(4-(trifluoromethyl)phenyl)propyl)benzamide (in 40 mM HEPES, pH 8.0, 80 mM KCl, and 1.6 mM MgCl2, at 25°C); 0.0002 mM for N-(3-(1H-indol-3-yl)propyl)-3-(1-methyl-2-oxo-2,3-dihydro-1H-imidazo[4,5-b]pyridin-6-yl)benzamide (in 40 mM HEPES, pH 8.0, 80 mM KCl, and 1.6 mM MgCl2, at 25°C); 0.00025 mM for 2-benzyl-3-(3-(1-methyl-2-oxo-2,3-dihydro-1H-imidazo[4,5-b]-pyridin-6-yl)benzamido)propanoic acid (in 40 mM HEPES, pH 8.0, 80 mM KCl, and 1.6 mM MgCl2, at 25°C); 0.00037 mM for methyl 2-(3-(3-(1-methyl-2-oxo-2,3-dihydro-1H-imidazo[4,5-b]-pyridin-6-yl)benzamido)propyl)benzoate (in 40 mM HEPES, pH 8.0, 80 mM KCl, and 1.6 mM MgCl2, at 25°C); 0.00044 mM for 3-(1-methyl-2-oxo-2,3-dihydro-1H-imidazo[4,5-b]pyridin-6-yl)-benzamide (in 40 mM HEPES, pH 8.0, 80 mM KCl, and 1.6 mM MgCl2, at 25°C); 0.00051 mM for 3-(1-methyl-2-oxo-2,3-dihydro-1H-imidazo[4,5-b]pyridin-6-yl)-N-(3-(pyridin-3-yl)propyl)benzamide (in 40 mM HEPES, pH 8.0, 80 mM KCl, and 1.6 mM MgCl2, at 25°C); 0.00081 mM for N-(3-cyclopentylpropyl)-3-(1-methyl-2-oxo-2,3-dihydro-1H-imidazo[4,5-b]pyridin-6-yl)benzamide (in 40 mM HEPES, pH 8.0, 80 mM KCl, and 1.6 mM MgCl2, at 25°C); 0.00088 mM for N-(2-amino-2-oxoethyl)-3-(1-methyl-2-oxo-2,3-dihydro-1H-imidazo[4,5-b]pyridin-6-yl)benzamide (in 40 mM HEPES, pH 8.0, 80 mM KCl, and 1.6 mM MgCl2, at 25°C); 0.00088 mM for 2-(3-(1-methyl-2-oxo-2,3-dihydro-1H-imidazo[4,5-b]pyridin-6-yl)-benzamido)acetic acid (in 40 mM HEPES, pH 8.0, 80 mM KCl, and 1.6 mM MgCl2, at 25°C); 0.00099 mM for N-(3-(1H-imidazol-4-yl)propyl)-3-(1-methyl-2-oxo-2,3-dihydro-1H-imidazo[4,5-b]pyridin-6-yl)benzamide (in 40 mM HEPES, pH 8.0, 80 mM KCl, and 1.6 mM MgCl2, at 25°C); 0.001 mM for N-benzyl-3-(1-methyl-2-oxo-2,3-dihydro-1H-imidazo[4,5-b]-pyridin-6-yl)benzamide (in 40 mM HEPES, pH 8.0, 80 mM KCl, and 1.6 mM MgCl2, at 25°C); 0.0013 mM for 2-(3-(1-methyl-2-oxo-2,3-dihydro-1H-imidazo[4,5-b]pyridin-6-yl)-benzamido)ethanesulfonic acid (in 40 mM HEPES, pH 8.0, 80 mM KCl, and 1.6 mM MgCl2, at 25°C); 0.002 mM for 3-(1-methyl-2-oxo-2,3-dihydro-1H-imidazo[4,5-b]pyridin-6-yl)-N-(2-(pyridin-4-yl)ethyl)benzamide (in 40 mM HEPES, pH 8.0, 80 mM KCl, and 1.6 mM MgCl2, at 25°C); 0.002 mM for 2-(3-(3-(1-methyl-2-oxo-2,3-dihydro-1H-imidazo[4,5-b]pyridin-6-yl)benzamido)propyl)benzoic acid (in 40 mM HEPES, pH 8.0, 80 mM KCl, and 1.6 mM MgCl2, at 25°C); 0.0021 mM for N-(cyanomethyl)-3-(1-methyl-2-oxo-2,3-dihydro-1H-imidazo-[4,5-b]pyridin-6-yl)benzamide (in 40 mM HEPES, pH 8.0, 80 mM KCl, and 1.6 mM MgCl2, at 25°C); 0.0022 mM for N-methyl-3-(1-methyl-2-oxo-2,3-dihydro-1H-imidazo[4,5-b]-pyridin-6-yl)benzamide (in 40 mM HEPES, pH 8.0, 80 mM KCl, and 1.6 mM MgCl2, at 25°C); 0.0022 mM for N-(3-(3-(aminomethyl)phenyl)propyl)-3-(1-methyl-2-oxo-2,3-dihydro-1H-imidazo[4,5-b]pyridin-6-yl)benzamide (in 40 mM HEPES, pH 8.0, 80 mM KCl, and 1.6 mM MgCl2, at 25°C); 0.0023 mM for N-(2-(1H-imidazol-5-yl)ethyl)-3-(1-methyl-2-oxo-2,3-dihydro-1H-imidazo[4,5-b]pyridin-6-yl)benzamide (in 40 mM HEPES, pH 8.0, 80 mM KCl, and 1.6 mM MgCl2, at 25°C); 0.0024 mM for 3-(3-(3-(1-methyl-2-oxo-2,3-dihydro-1H-imidazo[4,5-b]pyridin-6-yl)benzamido)propyl)benzoic acid (in 40 mM HEPES, pH 8.0, 80 mM KCl, and 1.6 mM MgCl2, at 25°C); 0.0026 mM for 3-(3-(1-methyl-2-oxo-2,3-dihydro-1H-imidazo[4,5-b]pyridin-6-yl)-benzamido)propanoic acid (in 40 mM HEPES, pH 8.0, 80 mM KCl, and 1.6 mM MgCl2, at 25°C); 0.0026 mM for N-(2-hydroxyethyl)-3-(1-methyl-2-oxo-2,3-dihydro-1H-imidazo-[4,5-b]pyridin-6-yl)benzamide (in 40 mM HEPES, pH 8.0, 80 mM KCl, and 1.6 mM MgCl2, at 25°C); 0.0027 mM for 4-(3-(3-(1-methyl-2-oxo-2,3-dihydro-1H-imidazo[4,5-b]pyridin-6-yl)benzamido)propyl)benzoic acid (in 40 mM HEPES, pH 8.0, 80 mM KCl, and 1.6 mM MgCl2, at 25°C)
IC50: 0.0029 mM for 3-(1-methyl-2-oxo-2,3-dihydro-1H-imidazo[4,5-b]pyridin-6-yl)-N-phenethylbenzamide (in 40 mM HEPES, pH 8.0, 80 mM KCl, and 1.6 mM MgCl2, at 25°C); 0.003 mM for N-(2-(1H-benzo[d]imidazol-2-yl)ethyl)-3-(1-methyl-2-oxo-2,3-dihydro-1H-imidazo[4,5-b]pyridin-6-yl)benzamide (in 40 mM HEPES, pH 8.0, 80 mM KCl, and 1.6 mM MgCl2, at 25°C); 0.0032 mM for N-(2-aminoethyl)-3-(1-methyl-2-oxo-2,3-dihydro-1H-imidazo-[4,5-b]pyridin-6-yl)benzamide (in 40 mM HEPES, pH 8.0, 80 mM KCl, and 1.6 mM MgCl2, at 25°C); 0.0032 mM for N-(3-(4-(aminomethyl)phenyl)propyl)-3-(1-methyl-2-oxo-2,3-dihydro-1H-imidazo[4,5-b]pyridin-6-yl)benzamide (in 40 mM HEPES, pH 8.0, 80 mM KCl, and 1.6 mM MgCl2, at 25°C); 0.0034 mM for N-(3-(1-methyl-2-oxo-2,3-dihydro-1H-imidazo[4,5-b]pyridin-6-yl)phenyl)acetamide (in 40 mM HEPES, pH 8.0, 80 mM KCl, and 1.6 mM MgCl2, at 25°C); 0.0049 mM for 6-(4-(aminomethyl)phenyl)-1-methyl-1H-imidazo[4,5-b]pyridin-2(3H)-one (in 40 mM HEPES, pH 8.0, 80 mM KCl, and 1.6 mM MgCl2, at 25°C); 0.005 mM for 2-(3-(1-methyl-2-oxo-2,3-dihydro-1H-imidazo[4,5-b]pyridin-6-yl)-benzamido)propanoic acid (in 40 mM HEPES, pH 8.0, 80 mM KCl, and 1.6 mM MgCl2, at 25°C); 0.0058 mM for 3-(1-methyl-2-oxo-2,3-dihydro-1H-imidazo[4,5-b]pyridin-6-yl)-N-(3-morpholinopropyl)benzamide (in 40 mM HEPES, pH 8.0, 80 mM KCl, and 1.6 mM MgCl2, at 25°C); 0.0062 mM for 3-(1-methyl-2-oxo-2,3-dihydro-1H-imidazo[4,5-b]pyridin-6-yl)-N-(pyridin-2-ylmethyl)benzamide (in 40 mM HEPES, pH 8.0, 80 mM KCl, and 1.6 mM MgCl2, at 25°C); 0.011 mM for 6-(3-hydroxyphenyl)-1-methyl-1H-imidazo[4,5-b]pyridin-2(3H)-one (in 40 mM HEPES, pH 8.0, 80 mM KCl, and 1.6 mM MgCl2, at 25°C); 0.012 mM for 2-{[3-(1-methyl-2-oxo-2,3-dihydro-1H-imidazo[4,5-b]pyridin-6-yl)benzoyl]amino}-4-phenylbutanoic acid (in 40 mM HEPES, pH 8.0, 80 mM KCl, and 1.6 mM MgCl2, at 25°C); 0.013 mM for 6-(3-acetylphenyl)-1-methyl-1H-imidazo[4,5-b]pyridin-2(3H)-one (in 40 mM HEPES, pH 8.0, 80 mM KCl, and 1.6 mM MgCl2, at 25°C); 0.02 mM for deoxy-fluorothymidine (in 40 mM HEPES, pH 8.0, 80 mM KCl, and 1.6 mM MgCl2, at 25°C); 0.021 mM for 6-(4-hydroxyphenyl)-1-methyl-1H-imidazo[4,5-b]pyridin-2(3H)-one (in 40 mM HEPES, pH 8.0, 80 mM KCl, and 1.6 mM MgCl2, at 25°C); 0.037 mM for 6-(3-(hydroxymethyl)phenyl)-1-methyl-1H-imidazo[4,5-b]-pyridin-2(3H)-one (in 40 mM HEPES, pH 8.0, 80 mM KCl, and 1.6 mM MgCl2, at 25°C); 0.058 mM for 1-methyl-6-phenyl-1H-imidazo[4,5-b]pyridin-2(3H)-one (in 40 mM HEPES, pH 8.0, 80 mM KCl, and 1.6 mM MgCl2, at 25°C); 0.063 mM for 6-(3-aminophenyl)-1-methyl-1H-imidazo[4,5-b]pyridin-2(3H)-one (in 40 mM HEPES, pH 8.0, 80 mM KCl, and 1.6 mM MgCl2, at 25°C); 0.066 mM for 1-methyl-6-(pyridin-3-yl)-1H-imidazo[4,5-b]pyridin-2(3H)-one (in 40 mM HEPES, pH 8.0, 80 mM KCl, and 1.6 mM MgCl2, at 25°C); 0.068 mM for N-((1H-benzo[d]imidazol-2-yl)methyl)-3-(1-methyl-2-oxo-2,3-dihydro-1H-imidazo[4,5-b]pyridin-6-yl)benzamide (in 40 mM HEPES, pH 8.0, 80 mM KCl, and 1.6 mM MgCl2, at 25°C); 0.104 mM for N,N-dimethyl-3-(1-methyl-2-oxo-2,3-dihydro-1H-imidazo[4,5-b]-pyridin-6-yl)benzamide (in 40 mM HEPES, pH 8.0, 80 mM KCl, and 1.6 mM MgCl2, at 25°C); 0.152 mM for 1-methyl-6-(pyridin-4-yl)-1H-imidazo[4,5-b]pyridin-2(3H)-one (in 40 mM HEPES, pH 8.0, 80 mM KCl, and 1.6 mM MgCl2, at 25°C); 0.2 mM for 6-(3-fluorophenyl)-1-methyl-1H-imidazo[4,5-b]pyridin-2(3H)-one (IC50 above 0.2 mM, in 40 mM HEPES, pH 8.0, 80 mM KCl, and 1.6 mM MgCl2, at 25°C); 0.2 mM for 1-methyl-6-(pyrimidin-5-yl)-1H-imidazo[4,5-b]pyridin-2(3H)-one (IC50 above 0.2 mM, in 40 mM HEPES, pH 8.0, 80 mM KCl, and 1.6 mM MgCl2, at 25°C); 0.2 mM for 3-(1-methyl-2-oxo-2,3-dihydro-1H-imidazo[4,5-b]pyridin-6-yl)-benzonitrile (IC50 above 0.2 mM, in 40 mM HEPES, pH 8.0, 80 mM KCl, and 1.6 mM MgCl2, at 25°C); 0.2 mM for 6-(3-(aminomethyl)phenyl)-1-methyl-1H-imidazo[4,5-b]pyridin-2(3H)-one (IC50 above 0.2 mM, in 40 mM HEPES, pH 8.0, 80 mM KCl, and 1.6 mM MgCl2, at 25°C); 0.2 mM for 3-(1-methyl-2-oxo-2,3-dihydro-1H-imidazo[4,5-b]pyridin-6-yl)-benzenesulfonamide (IC50 above 0.2 mM, in 40 mM HEPES, pH 8.0, 80 mM KCl, and 1.6 mM MgCl2, at 25°C)
IC50: 0.2 mM for 4-(1-methyl -2-oxo-2,3-dihydro-1H-imidazo[4,5-b]pyridin-6-yl)-benzamide (IC50 above 0.2 mM, in 40 mM HEPES, pH 8.0, 80 mM KCl, and 1.6 mM MgCl2, at 25°C)
Crystal structure: hanging drop vapor diffusion method, using 30% (w/v) PEG 4000, 0.2 M MgCl2, and 0.1 M Tris, pH 7.5-8.5, at 22°C
Cloning: expressed in Escherichia coli BL21(DE3) cells
Purification: HisTrap column chromatography and Superdex 200 gel filtration

Enzyme: EC 2.7.4.9: dTMP kinase.
Martinez-Botella 2012, Names used: thymidylate kinase [Staphylococcus aureus, Streptococcus pneumoniae]; TMK [Staphylococcus aureus, Streptococcus pneumoniae]
Choi 2012, Protein: tmk (Q9HZN8)
Choi 2012, Names used: thymidylate kinase; TMK